Organism: Acinetobacter baumannii (strain SDF)

Sub-pathway: pyridoxine 5'-phosphate from D-erythrose 4-phosphate
Step 2 of 5: Erythronate-4-phosphate dehydrogenase, gene pdxB (ABSDF0843), UniProt B0VT23, EC 1.1.1.290
  4-phospho-D-erythronate + NAD(+) = (R)-3-hydroxy-2-oxo-4-phosphooxybutanoate + NADH + H(+) [RHEA:18829]
  Location: Cytoplasm
  Function: Catalyzes the oxidation of erythronate-4-phosphate to 3-hydroxy-2-oxo-4-phosphonooxybutanoate.
  Evidence for the pathway: by sequence model

Pathway: pyridoxine 5'-phosphate biosynthesis (cofactor biosynthesis) in Acinetobacter baumannii (strain SDF).
